# A1P
Type: synthetic organic

Targets:
- Arginase I [ARG1] (inhibitor, inhibition; pKi 5.4; human; PMID 20441173)
- Arginase I [ARG1] (inhibitor, inhibition; pKd 5.7; human; PMID 20441173)